Pathway figure: Typical non-RTKs activated signaling cascades
Paper: Protein kinases in neurodegenerative diseases: current understandings and implications for drug discovery. Xiaolei Wu, et al. Signal Transduct Target Ther. 2025;10(NA). PMC12056177, F4

Caption: Typical non-RTKs activated signaling cascades. In addition to the conserved kinase domain, non-RTKs also have a variable number of protein domains (e.g., SH2 or SH3 domains responsible for binding to other signaling molecules). Typical non-RTKs consist of the Src family (including Src, Fyn, Lyn, Lck), the Abelson tyrosine kinase (Abl) family (including Abl1, Abl2), and the Janus kinase (JAK) family (including JAK1, JAK2, JAK3, TYK2). The Src-mediated Ras-Raf-MEK pathway leads to transcriptional regulation in the nucleus, impacting cellular functions. Simultaneously, Fyn activates cyclin-dependent kinase 5 (CDK5), which modifies tau protein to facilitate microtubule remodeling. The activation of the JAK-STAT pathway allows STATs to translocate to the nucleus and directly regulate gene transcription. The regulation of non-RTK signal transduction pathways is closely related to synaptic function remodeling, neuronal excitability regulation, immune regulation, cell proliferation, etc. This figure was created with BioRender.com
